P2RY14 (purinergic receptor P2Y, G-protein coupled, 14)
Signalling relations curated in SPIKE. Organism: Homo sapiens.

- Member of: Rhodopsin-delta (family)